Action of QM targeting FabD and disrupting cell wall biosynthesis in Mtb
Questiomycin A demonstrates antibacterial activity against Mycobacterium tuberculosis by directly targeting FabD. Lingling Xu, et al. Commun Biol. 2026;9(NA). PMC13201773, F7

QM directly targets FabD, an essential enzyme that catalyzes the transfer of malonyl groups from malonyl-CoA to acyl carrier protein (ACP), initiating fatty acid biosynthesis and subsequent mycolic acid production. Inhibition of FabD impairs mycolic acid synthesis, disrupting the integrity of the mycobacterial cell wall. This structural damage leads to intracellular pH imbalance and proton motive force (PMF) collapse, ultimately exerting bactericidal effects. The schematic illustrates the Mtb cell envelope, including labeled components (mycolic acid, peptidoglycan, and arabinogalactan) and relevant biosynthetic pathways. Arrows indicate regulatory effects: sharp-ended arrows denote stimulation or upregulation, while blunt-ended arrows represent inhibition or downregulation, with arrows indicating up- or downregulation of specific pathways or components
